Metabolic pathway for 4-OHE1(E2) in the absence or presence of NAcCys
N-Acetylcysteine blocks formation of cancer-initiating estrogen-DNA adducts in cells. Muhammad Zahid, et al. Free Radic Biol Med. ;49(3):392-400. PMC2900421, Figure 1

Possible Homo sapiens genes, matched automatically to the figure's text: COMT, SOD1, POR, SOD3, SOD2
